# Glutamylpolyamine synthetase (pauA6, PA5522)

Organism: Pseudomonas aeruginosa PAO1
Location: Cytoplasmic
General function: polyamine catabolic process, nitrogen compound metabolic process, glutamine biosynthetic process
Specific function: glutamate-ammonia ligase activity, catalytic activity